Organism: Homo sapiens

Regulation collected from pathway and interaction resources:
1. AGT (Angiotensinogen) activates [this gene product] [CellChatDB, CellTalkDB, Fantom5, HPMR, HPRD, KEGG, Ramilowski2015, Wang, connectomeDB2020, iTALK; PMID 12829792]
2. AR (Androgen receptor) regulates transcription of [this gene product] [HTRIdb; PMID 20610535]
3. E2F4 (Transcription factor E2F4) regulates transcription of [this gene product] [HTRIdb; PMID 17531812]

Intercellular roles and location: cell surface, extracellular, intracellular, plasma membrane, plasma membrane transmembrane, receptor, transmembrane
SIGNOR pathways: COVID-19 Causal Network; SARS-CoV ATTACHMENT AND ENTRY

Target: MAS1
Identifier: P04201
Protein name: Proto-oncogene Mas